HCN3 (Homo sapiens): relations recorded in HumanCyc
These relations were computed from reaction records, so a cited paper may support only one of the underlying steps.

HCN3 catalyses a step that follows the step catalysed by ATP1A1 [PMID 2430951, 2477373, 2559024, 2838329, 8798450, 8918259 and 64 more]; ATP1A2 [PMID 2430951, 2477373, 2559024, 2838329, 8798450, 8918259 and 64 more]; ATP1A3 [PMID 2430951, 2477373, 2559024, 2838329, 8798450, 8918259 and 64 more]; ATP1A4 [PMID 2430951, 2477373, 2559024, 2838329, 8798450, 8918259 and 64 more]; ATP1B1 [PMID 2430951, 2477373, 2559024, 2838329, 8798450, 8918259 and 64 more]; ATP1B2 [PMID 2430951, 2477373, 2559024, 2838329, 8798450, 8918259 and 64 more]; ATP1B3 [PMID 2430951, 2477373, 2559024, 2838329, 8798450, 8918259 and 64 more]; FXYD2 [PMID 2430951, 2477373, 2559024, 2838329, 8798450, 8918259 and 64 more]; NKAIN1; NKAIN2; NKAIN3; NKAIN4; SLC24A2; SLC24A3; SLC24A4; SLC24A5 [PMID 9023774, 9230439, 9452476, 9831708, 10025409, 10219239 and 52 more]; SLC8A1; SLC8A2.
HCN3 catalyses a step that precedes the step catalysed by ATP1A1 [PMID 2430951, 2477373, 2559024, 2838329, 8798450, 8918259 and 64 more]; ATP1A2 [PMID 2430951, 2477373, 2559024, 2838329, 8798450, 8918259 and 64 more]; ATP1A3 [PMID 2430951, 2477373, 2559024, 2838329, 8798450, 8918259 and 64 more]; ATP1A4 [PMID 2430951, 2477373, 2559024, 2838329, 8798450, 8918259 and 64 more]; ATP1B1 [PMID 2430951, 2477373, 2559024, 2838329, 8798450, 8918259 and 64 more]; ATP1B2 [PMID 2430951, 2477373, 2559024, 2838329, 8798450, 8918259 and 64 more]; ATP1B3 [PMID 2430951, 2477373, 2559024, 2838329, 8798450, 8918259 and 64 more]; FXYD2 [PMID 2430951, 2477373, 2559024, 2838329, 8798450, 8918259 and 64 more]; NKAIN1; NKAIN2; NKAIN3; NKAIN4; SLC24A2; SLC24A3; SLC24A4; SLC24A5; SLC8A1; SLC8A2.
HCN3 controls transport of the chemical sodium(1+).